Cytoskeletal dysregulation and neurodegenerative disease: Formation, monitoring, and inhibition of cofilin-actin rods
Cytoskeletal dysregulation and neurodegenerative disease: Formation, monitoring, and inhibition of cofilin-actin rods. Anna I. Wurz, et al. Front Cell Neurosci. 2022;16:982074. PMC9535683, F3

Cofilin-actin rod forming pathways with activators and inhibitors. Cofilin-actin rods can be induced through multiple separate pathways. Calcineurin (PP2B) or RanBP9 stimulation of SSH1 or chronophin (CIN) dephosphorylates and activates cofilin, which under stress can form aberrant rods with actin. Inhibitors of SSH1, such as 14-3-3 and pS3 peptide, can prevent rod formation. Miuraenamide and profilin overexpression can prevent actin from associating with cofilin, and tetracycline can disrupt rods. Aβ induction of integrin/RanBP9 or NOX with PrPc promotes rod formation, but Vas2870 can inhibit NOX generation of ROS. CuB activates the Gα13/RhoA/VASP pathway and increases actin assembly. LIMK, activated by PAK and RhoA/ROCK, phosphorylates and inactivates cofilin. Inhibitors of LIMK, such as the S3 peptide or Pyr-1, can promote cofilin-actin rod formation. Created with www.biorender.com.

Possible Homo sapiens genes, matched automatically to the figure's text: SGK1, RHOA, CDC42, RAC1, SSH1, VASP, RANBP9
Possible Mus musculus genes, matched automatically to the figure's text: Sgk1, Rhoa, Cdc42, Rac1, Ssh1, Vasp, Ranbp9
